Organism: Homo sapiens

Regulation collected from pathway and interaction resources:
- Binding partners, no direction known: KRTAP10-8 [HuRI, IntAct; PMID 25416956, 32296183]

Intercellular roles and location: intracellular, transmembrane, transmembrane predicted

Target: HSD3B7
Identifier: Q9H2F3
Protein name: 3 beta-hydroxysteroid dehydrogenase type 7